# RIOK3 (RIO kinase 3)

Organism: Homo sapiens
Source: iPTMnet

Substrates (phosphorylation sites) (1):
- IFIH1 (interferon induced with helicase C domain 1): S828 (SIGNOR); S828 (UniProt); PMID 25865883
